Caption: Representative intracellular g-protein coupled signal transduction cascades. Subheading: Cell surface receptors, such as norepinephrine ß receptors, are coupled to stimulatory G (Gs) proteins. On transmitter binding, Gs activates adenylate cyclase (AC), catalyzing the formation of cyclic AMP from ATP ➀. Cyclic AMP is degraded to AMP by phosphodiesterases (PDE), which inactivate the cyclic AMP signal ➁. Cyclic AMP binds to the regulator subunits (R) of protein kinase A (PKA), resulting in a conformational change and the release of two catalytic subunits (C) ➂. The C subunits then are capable of phosphorylating serine and threonine residues on target polypeptides. One such protein is cyclic AMP response element binding protein (CREB), a transcriptional factor ➃. Phosphorylation of CREB results in translocation of CREB-P to the nucleus and subsequent binding to CRE-containing gene promoter regions activating expression ➄. A parallel pathway, exemplified by the 5-HT2A transductional cascade, couples to Gq (another stimulatory G protein), activating phospholipase C (PLC) catalyzing the conversion of phosphotidylinositol (PI) to diacylglycerol (DAG) and inositol triphosphate (IP3) ➅. IP3 mobilizes Ca2+ release from intracellular stores. DAG binds to protein kinase C resulting in phosphorylation of target proteins; these include both CREB and PKA ➆. The phosphorylation of PKA regulates the activity of the enzyme. Phosphorylated substrates are subsequently dephosphorylated by protein phosphatase 2A ➇. On dephosphorylation, CREB returns to the cytosol. Another regulator of PKA activity is protein kinase inhibitor (PKI); in the case of fibroblasts, this is the PKIγ isoform ➈. Both PKA and PKC can be glutathionylated, protecting them from oxidative degradation ➉. The activation loops of both enzymes are phosphorylated by phosphoinositide dependent kinase 1 (PDK1)
Paper: The Molecular Neurobiology of Depression. Richard C. Shelton. Psychiatr Clin North Am. ;30(1):1-11. PMC2136411, F2
Pathway figure: Representative intracellular g-protein coupled signal transduction cascades
